# NISHIMURA_AHG2-1_SID2-OR-ABI1-MUTATION_UP

Organism: Arabidopsis thaliana
Source: PlantGSEA

The ahg2-1 up-regulated genes whose expressions were affected by sid2 or abi1 mutation. (Table S2 PubmedID:19892832)

Genes (60):
ADH1, AIG1, AT1G03495, AT1G03940, AT1G12030, AT1G47400, AT1G52000, AT1G54020, AT1G74770, AT2G07718, AT2G07777, AT3G05730, AT3G05950, AT3G16670, AT3G28220, AT3G48640, AT4G01390, AT5G03350, AT5G05250, AT5G10760, AT5G26270, AT5G39890, AT5G58840, ATMG00590, ATMG00940,
ATMG01090, ATSDI1, BGL2, BHLH101, bHLH39, BTS, CAX3, CDEF1, CRK4, CSLG3, EXPA17, FRO3, GSTU24, IRT1, LSU2, LURP1, MBP1, MBP2, NATA1, NIG1, OPT3, ORG1, PAP1, PBS3, PCC1,
PDF1.2, PNP-A, PR1, PYE, rps14, SIB1, SUS4, TAT3, THI2.1, UF3GT

Collection: Literature
